MNXR183014: reaction in the MetaNetX namespace

Reaction: UDP-N-acetyl-alpha-D-galactosamine (MNXM1100890) + (Gal)2(GalNAc)1(GlcA)2(Xyl)1(Ser)1 (MNXM174002) = UDP (MNXM1102128) + (Gal)2(GalNAc)2(GlcA)2(Xyl)1(Ser)1 (MNXM174006)
Not balanced or not checked.

The same reaction in each source database:
- ModelSEED rxn39541: UDP-N-acetyl-D-galactosamine + (Gal)2(GalNAc)1(GlcA)2(Xyl)1(Ser)1 = UDP + (Gal)2(GalNAc)2(GlcA)2(Xyl)1(Ser)1
